Organism: Homo sapiens

Regulation collected from pathway and interaction resources:
1. SPI1 (Transcription factor PU.1) induces transcription of [this gene product] [TransmiR; PMID 18056638, 20972335]
2. CEBPB (CCAAT/enhancer-binding protein beta) represses transcription of [this gene product] [TransmiR; PMID 23724129]
3. EHF (ETS homologous factor) represses transcription of [this gene product] [TransmiR; PMID 27820701]
4. HDAC1 (Histone deacetylase 1) represses transcription of [this gene product] [TransmiR; PMID 23724129]
5. HDAC2 (Histone deacetylase 2) represses transcription of [this gene product] [TransmiR; PMID 23724129]
6. HIF1A (Hypoxia-inducible factor 1-alpha) induces transcription of [this gene product] [TransmiR; PMID 20972335]
7. MEF2A (Myocyte-specific enhancer factor 2A) induces transcription of [this gene product] [TransmiR; PMID 25336633]
8. MEF2C (Myocyte-specific enhancer factor 2C) induces transcription of [this gene product] [TransmiR; PMID 25336633]
9. NFKB1 (Nuclear factor NF-kappa-B p105 subunit) represses transcription of [this gene product] [TransmiR; PMID 23724129]
10. SIRT1 (NAD-dependent protein deacetylase sirtuin-1) represses transcription of [this gene product] [TransmiR; PMID 23724129]
11. SMAD3 (SMAD family member 3) induces transcription of [this gene product] [TransmiR; PMID 24636986]
12. SMAD4 (SMAD family member 4) induces transcription of [this gene product] [TransmiR; PMID 24636986]
13. SOX2 (Transcription factor SOX-2) represses transcription of [this gene product] [TransmiR; PMID 25156079]
14. TGFB1 (Transforming growth factor beta-1 proprotein) induces transcription of [this gene product] [TransmiR; PMID 25266660]

Target: hsa-miR-424-3p
Identifier: MIMAT0004749